Organism: Arabidopsis thaliana
Source: iPTMnet
Note: the organism is that of the substrates

Substrates (phosphorylation sites) (1):
- HFR1 (basic helix-loop-helix (bHLH) DNA-binding superfamily protein): S122 (RLIMS-P); S33 (RLIMS-P); PMID 18556661

Enzyme: CKL9
